Hippocampal BDNF/TrkB signaling pathways that modulate depressive behavior and antidepressant responses
The Role of Neurotrophins in Major Depressive Disorder. Cheng Jiang, et al. Transl Neurosci. ;4(1):46-58. PMC3656715, Figure 1

Hippocampal BDNF/TrkB signaling pathways that modulate depressive behavior and antidepressant responses. Binding of BDNF to TrkB activates different intracellular signaling cascades, including the PI3K/Akt, Ras/ERK (MAPK) and PLCγ pathways []. Phosphorylation of Y490 of TrkB leads to recruitment of adaptor proteins such as Shc, Grb2 and Gab1 and subsequent activation of the PI3K/Akt pathway [] and Rho family of GTPases (RhoA, Rac, Cdc42), which positively regulate actin polymerization through downstream signaling including ROCK/PAK, LimK and Cofilin [-]. Another downstream effector of the PI3K/Akt pathway is GSK-3, whose activity is negatively regulated by Akt-mediated phosphorylation []. One of the downstream targets of GSK-3 is β-catenin, which can be translocated into the nucleus to promote gene expression. The mTOR pathway, which facilitates local translation and the rapid antidepressant effects of ketamine, is also regulated by PI3K/Akt signaling []. Activation of PI3K/Akt signaling is believed to positively modulate spinogenesis, synaptogenesis and neurogenesis, thus inducing antidepressant effects. In addition to inductive effects on gene expression, the Ras/ERK (MAPK) pathway also acts through Rho family of GTPases, mTOR signaling, and synapsin to induce spinogenesis, synaptogenesis and neurogenesis (not shown) [, , ]. Phosphorylation of Y816 of TrkB recruits PLCγ [], inducing the hydrolysis of PIP2 to IP3 and DAG. IP3 regulates calcium release and CAMK activation, while DAG activates PKC. Both IP3/CAMK and DAG/PKC signaling regulate synaptic plasticity [], however their roles in depression remain largely unknown.

Candidate Homo sapiens genes, from OCR of the figure and alias matching: BDNF, GRB2, MTOR, CDC42, RHOA, CTNNB1
